Caption: Involvement of SnoN in As2O3-induced Autophagy. As2O3 alters the expression of TGFβ signaling mediators via the generation of reactive oxygen species (ROS). Our results suggest that the increase in SnoN expression leads to changes in LC3-II levels, implicating a role for SnoN in As2O3-induced autophagy, which could potentially bypass the apoptotic pathway. In addition, As2O3 bound to GSH can be effluxed out of the cell via MRP1 channels, which leads to cellular protection towards As2O3 in cell lines with elevated MRP1 levels.
Paper: SnoN/SkiL, a TGFβ signaling mediator. Fadi Raffoul, et al. Autophagy. 2010 Oct 1;6(7):955-957. PMC3359473, F1
Pathway figure: Involvement of SnoN in As2O3-induced Autophagy
